Acetochlor (cpd07810) in ModelSEED biochemistry

formula C14H20ClNO2, charge 0, mass 269.0; SMILES CCOCN(C(=O)CCl)c1c(C)cccc1CC; InChIKey VTNQPKFIQCLBDU-UHFFFAOYSA-N

Synonyms: 2-Chloro-2'-methyl-6-ethyl-N-ethoxymethylacetanilide; 2-Chloro-N-(ethoxymethyl)-6'-ethyl-o-acetotoluidide; 2-Chloro-N-(ethoxymethyl)-6'-ethylacet-o-toluidide; 2-chloro-N-(ethoxymethyl)-N-(2-ethyl-6-methylphenyl)acetamide; N-(ethoxymethyl)-2-chloro-N-(2-ethyl,6-methylphenyl)acetamide; Acetochlore

KEGG C10925; MetaCyc CPD-18950; ChEBI 2394

Consumed in:
- O2 + 2 H+ + Acetochlor + 2 Reduced-ferredoxins <=> H2O + 2 Oxidized-ferredoxins + 2-chloro-N-(2-ethyl,6-methylphenyl)acetamide + ethyl formate (rxn48474)
- O2 + 2 H+ + Acetochlor + 2 reduced [2Fe-2S]-[ferredoxin] <=> H2O + 2-chloro-N-(2-ethyl,6-methylphenyl)acetamide + ethyl formate + 2 oxidized [2Fe-2S]-[ferredoxin] (rxn53282)